EC 1.14.14.27: resorcinol 4-hydroxylase (FADH2)

Class: Oxidoreductases (EC 1.-.-.-) > Acting on paired donors, with incorporation or reduction of molecular oxygen. The oxygen incorporated need not be derived from O2 (EC 1.14.-.-) > With reduced flavin or flavoprotein as one donor, and incorporation of one atom of oxygen (EC 1.14.14.-)
Reaction catalysed:
- resorcinol + FADH2 + O2 = benzene-1,2,4-triol + FAD + H2O + H(+)
Rhea reactions: resorcinol + FADH2 + O2 = benzene-1,2,4-triol + FAD + H2O + H(+) (RHEA:50228)
Comments:
- The enzyme, characterized from the bacterium Rhizobium sp. strain MTP-10005, uses FADH2 as a substrate rather than a cofactor.
- FADH2 is provided by a dedicated EC 1.5.1.36.
- The enzyme participates in the degradation of alpha-resorcylate and resorcinol. Cf. EC 1.14.13.219 and EC 1.14.13.220.
Pathways recorded on its proteins:
- Aromatic compound metabolism (1)

Swiss-Prot proteins (1 in 1 organisms):
- Rhizobium sp. (strain MTP-10005): graA (A1IIX2)
